Curated chemical-gene interactions, Comparative Toxicogenomics Database
Organism: Mus musculus

The compound results in increased activity of protein:
- Cryz (PMID 31506784)

Interactions in context:
- the compound inhibits the reaction [Lipopolysaccharides results in increased expression of MAPK1 protein modified form] (PMID 23268108)
- the compound inhibits the reaction [Lipopolysaccharides results in increased expression of MAPK3 protein modified form] (PMID 23268108)
- the compound inhibits the reaction [Lipopolysaccharides affects the localization of NFKB1 protein] (PMID 23268108)
- the compound inhibits the reaction [Lipopolysaccharides results in increased expression of NOS2 mRNA] (PMID 23268108)
- the compound inhibits the reaction [Lipopolysaccharides results in increased expression of NOS2 protein] (PMID 23268108)
- the compound inhibits the reaction [Lipopolysaccharides results in increased expression of PTGS2 mRNA] (PMID 23268108)
- the compound inhibits the reaction [Lipopolysaccharides results in increased expression of PTGS2 protein] (PMID 23268108)
- the compound inhibits the reaction [Lipopolysaccharides affects the localization of RELA protein] (PMID 23268108)
- the compound inhibits the reaction [Lipopolysaccharides results in increased expression of TNF mRNA] (PMID 23268108)
- the compound inhibits the reaction [Lipopolysaccharides results in increased secretion of TNF protein] (PMID 23268108)

Effects on cell and tissue processes:
- the compound results in decreased cell population proliferation, in Skin, Cell Line, Tumor (PMID 10203554)
- the compound results in increased negative regulation of cell population proliferation, in Melanocytes, Cell Line, Tumor (PMID 9164984)

Compound: beta-ionone (MeSH C008157)
